Prostaglandin B2
KEGG compound C05954
Also called: PGB2

Properties
- Formula: C20H30O4
- Exact mass: 334.2144
- Mol weight: 334.45

Reactions
- Prostaglandin B2 <=> Prostaglandin C2 (R05057)

Pathways
- Arachidonic acid metabolism (map00590)
- Metabolic pathways (map01100)
- Serotonergic synapse (map04726)

Classification
- Compounds with biological roles > Lipids > Eicosanoids > Prostaglandins
- Lipids > FA  Fatty acyls > FA03 Eicosanoids > FA0301 Prostaglandins

Cross-references
- CAS: 13367-85-6
- PubChem: 8238
- LIPIDMAPS: LMFA03010018
- NIKKAJI: J16.062H
